Reaction catalysed:
- uridine(1911/1915/1917) in 23S rRNA = pseudouridine(1911/1915/1917) in 23S rRNA
Rhea reactions: uridine(1911/1915/1917) in 23S rRNA = pseudouridine(1911/1915/1917) in 23S rRNA (RHEA:42524)

Swiss-Prot proteins (28 in 28 organisms):
- Blochmanniella floridana: rluD (P59838)
- Borreliella burgdorferi (strain ATCC 35210 / DSM 4680 / CIP 102532 / B31) (Borrelia burgdorferi): rluD (P70870)
- Buchnera aphidicola subsp. Acyrthosiphon pisum (strain APS) (Acyrthosiphon pisum symbiotic bacterium): rluD (P57481)
- Buchnera aphidicola subsp. Baizongia pistaciae (strain Bp): rluD (Q89AD9)
- Buchnera aphidicola subsp. Schizaphis graminum (strain Sg): rluD (Q8K9E9)
- Escherichia coli (strain K12): rluD (P33643)
- Escherichia coli O157:H7: rluD (Q8X9F0)
- Escherichia coli O6:H1 (strain CFT073 / ATCC 700928 / UPEC): rluD (P65834)
- Haemophilus ducreyi (strain 35000HP / ATCC 700724): rluD (Q9L7A7)
- Haemophilus influenzae (strain ATCC 51907 / DSM 11121 / KW20 / Rd): rluD (P44445)
- Neisseria meningitidis serogroup A / serotype 4A (strain DSM 15465 / Z2491): rluD (Q9JVB6)
- Neisseria meningitidis serogroup B (strain ATCC BAA-335 / MC58): rluD (Q9K0B0)
- Nitrosomonas europaea (strain ATCC 19718 / CIP 103999 / KCTC 2705 / NBRC 14298): rluD (Q82WZ5)
- Pasteurella multocida (strain Pm70): rluD (Q9CKA6)
- Pseudomonas aeruginosa (strain ATCC 15692 / DSM 22644 / CIP 104116 / JCM 14847 / LMG 12228 / 1C / PRS 101 / PAO1): rluD (P33640)
- Ralstonia nicotianae (strain ATCC BAA-1114 / GMI1000) (Ralstonia solanacearum): rluD (Q8XYX8)
- Salmonella typhi: rluD (P65837)
- Salmonella typhimurium (strain LT2 / SGSC1412 / ATCC 700720): rluD (P65836)
- Shigella flexneri: rluD (P65835)
- Vibrio cholerae serotype O1 (strain ATCC 39315 / El Tor Inaba N16961): rluD (Q9KU20)
- Vibrio parahaemolyticus serotype O3:K6 (strain RIMD 2210633): rluD (Q87S65)
- Vibrio vulnificus (strain CMCP6): rluD (Q8DEV0)
- Xanthomonas campestris pv. campestris (strain ATCC 33913 / DSM 3586 / NCPPB 528 / LMG 568 / P 25): rluD (Q8P682)
- Xanthomonas citri pv. citri (strain 306): rluD (Q8PHN2)
- Xylella fastidiosa (strain 9a5c): rluD (Q9PET9)
- Xylella fastidiosa (strain Temecula1 / ATCC 700964): rluD (Q87AR7)
- Yersinia pestis: rluD (Q8ZBV7)
- Zymomonas mobilis subsp. mobilis (strain ATCC 31821 / ZM4 / CP4): rluD (P50513)

This is EC 5.4.99.23, 23S rRNA pseudouridine(1911/1915/1917) synthase.
Class: Isomerases (EC 5.-.-.-) > Intramolecular transferases (EC 5.4.-.-) > Transferring other groups (EC 5.4.99.-)
Comments:
- Pseudouridine synthase RluD converts uridines at positions 1911, 1915, and 1917 of 23S rRNA to pseudouridines.
- These nucleotides are located in the functionally important helix-loop 69 of 23S rRNA.
